# Calcium-transporting ATPase type 2C member 2 (gene ATP2C2, UniProt O75185, HMDBP01251, locus 16q24.1); also called ATPase 2C2, Secretory pathway Ca(2+)-ATPase 2

Organism: Homo sapiens
EC: 7.2.2.10
Location: Membrane; Multi-pass membrane protein (Potential)
General function: Involved in ATP binding
Specific function: This magnesium-dependent enzyme catalyzes the hydrolysis of ATP coupled with the transport of calcium (By similarity).
Domains: Hydrolase (PF00702), E1-E2_ATPase (PF00122), Cation_ATPase_C (PF00689), Cation_ATPase_N (PF00690)

## Associated metabolites
Calcium; Magnesium

## Gene Ontology
Biological process: ion transmembrane transport; ATP biosynthetic process
Cellular component: Golgi membrane; integral to membrane
Component: cell part; integral to membrane; intrinsic to membrane; membrane part; membrane
Function: hydrolase activity, acting on acid anhydrides; transmembrane transporter activity; substrate-specific transmembrane transporter activity; ion transmembrane transporter activity; cation transmembrane transporter activity; inorganic cation transmembrane transporter activity; atpase activity, coupled to transmembrane movement of ions; atpase activity, coupled to transmembrane movement of ions, phosphorylative mechanism; hydrolase activity, acting on acid anhydrides, catalyzing transmembrane movement of substances; di-, tri-valent inorganic cation transmembrane transporter activity; calcium ion transmembrane transporter activity; calcium-transporting atpase activity; atp binding; adenyl ribonucleotide binding; adenyl nucleotide binding; purine nucleoside binding; nucleoside binding; hydrolase activity; catalytic activity; binding; transporter activity
Molecular function: calcium-transporting ATPase activity; metal ion binding; ATP binding
Process: di-, tri-valent inorganic cation transport; cellular nitrogen compound metabolic process; nitrogen compound metabolic process; metabolic process; purine nucleoside triphosphate biosynthetic process; nucleobase, nucleoside, nucleotide and nucleic acid metabolic process; divalent metal ion transport; calcium ion transport; purine nucleotide biosynthetic process; purine nucleotide metabolic process; establishment of localization; cation transport; ion transport; transport; purine ribonucleoside triphosphate biosynthetic process; nucleotide metabolic process; atp biosynthetic process; nucleoside phosphate metabolic process; nucleobase, nucleoside and nucleotide metabolic process

## References
PMID 14702039, PMID 18669648, PMID 17974005, PMID 15616553, PMID 9734811, PMID 15831496